Organism: not recorded
EC: 2.1.3.7

## Reactions catalysed
Deacetylcephalosporin C + Carbamoyl phosphate <=> O-Carbamoyl-deacetylcephalosporin C + Phosphoric acid

Enzyme or complex:  3'-hydroxymethylcephem-O-carbamoyltransferase (SCATT_56820)